N-acylsphingosine galactosyltransferase
Rhea reaction RHEA:13093

Enzyme classification: EC 2.4.1.47, N-acylsphingosine galactosyltransferase
Equation: an N-acylsphing-4-enine + UDP-alpha-D-galactose = a beta-D-galactosyl-(1<->1')-N-acylsphing-4-enine + UDP + H(+)
Left side:
- an N-acylsphing-4-enine [N-acylsphingosine]: CHEBI:52639; formula C19H36NO3R, charge 0; SMILES [1*]C(=O)N[C@@H](CO)[C@H](O)/C=C/CCCCCCCCCCCCC
- UDP-alpha-D-galactose [UDP-α-D-galactose(2−)]: CHEBI:66914; formula C15H22N2O17P2, charge -2; SMILES O=c1ccn([C@@H]2O[C@H](COP(=O)([O-])OP(=O)([O-])O[C@H]3O[C@H](CO)[C@H](O)[C@H](O)[C@H]3O)[C@@H](O)[C@H]2O)c(=O)[nH]1
Right side:
- a beta-D-galactosyl-(1<->1')-N-acylsphing-4-enine [N-acyl-β-D-galactosylsphingosine]: CHEBI:18390; formula C25H46NO8R, charge 0; SMILES *C(=O)N[C@@H](CO[C@@H]1O[C@H](CO)[C@H](O)[C@H](O)[C@H]1O)[C@H](O)/C=C/CCCCCCCCCCCCC
- UDP [UDP(3−)]: CHEBI:58223; formula C9H11N2O12P2, charge -3; SMILES O=c1ccn([C@@H]2O[C@H](COP(=O)([O-])OP(=O)([O-])[O-])[C@@H](O)[C@H]2O)c(=O)[nH]1
- H(+) [hydron]: CHEBI:15378; formula H, charge 1; SMILES [H+]
Reaction SMILES (left to right): [1*]C(=O)N[C@@H](CO)[C@H](O)/C=C/CCCCCCCCCCCCC.O=C1C=CN([C@@H]2O[C@H](COP(=O)([O-])OP(=O)([O-])O[C@H]3O[C@H](CO)[C@H](O)[C@H](O)[C@H]3O)[C@@H](O)[C@H]2O)C(=O)N1>>*C(=O)N[C@@H](CO[C@@H]1O[C@H](CO)[C@H](O)[C@H](O)[C@H]1O)[C@H](O)/C=C/CCCCCCCCCCCCC.O=C1C=CN([C@@H]2O[C@H](COP(=O)([O-])OP(=O)([O-])[O-])[C@@H](O)[C@H]2O)C(=O)N1.[H+]
Status: approved, chemically balanced.
Gene Ontology function: GO:0003851 N-acylsphingosine galactosyltransferase activity
Cross-references: MetaCyc 2.4.1.47-RXN; KEGG R01500
Specific form of: an N-acyl-sphingoid base + UDP-alpha-D-galactose = a beta-D-Gal-(1<->1')-ceramide + UDP + H(+) (RHEA:48344)
General form of 2 reaction(s):
- a N-(2-hydroxyacyl)sphing-4-enine + UDP-alpha-D-galactose = a 1-(beta-D-galactosyl)-2-(2-hydroxyacyl)sphing-4-enine + UDP + H(+) (RHEA:10856)
- a N-(2-hydroxyacyl)sphing-4-enine + UDP-alpha-D-galactose = N-(2-hydroxyacyl)-beta-D-galactosyl-sphing-4-enine + UDP + H(+) (RHEA:44896)

Enzymes curated in Swiss-Prot (3 proteins, 3 organisms):
- Rattus norvegicus (Rat): Ugt8, 2-hydroxyacylsphingosine 1-beta-galactosyltransferase (Q09426; physiological direction left-to-right; experimental; PMID:7694285, PMID:8713090)
- Homo sapiens (Human): UGT8, 2-hydroxyacylsphingosine 1-beta-galactosyltransferase (Q16880; physiological direction left-to-right; by similarity)
- Mus musculus (Mouse): Ugt8, 2-hydroxyacylsphingosine 1-beta-galactosyltransferase (Q64676; physiological direction left-to-right; by similarity)

Literature: PMID:5807218
